Organism: Bacillus subtilis 168
Source: SubtiWiki

Genes in order:
1. yozL (BSU_18950): unknown
2. yozK (BSU_18940): unknown
3. yobH (BSU_18930): unknown

Repressed by: lexA

Operon: yozL to yobH operon
